PLCG2: pathway-derived functional interactions
Reactome functional interaction network. Organism: Homo sapiens.

PLCG2 acts on [activation] CD14, LY96, TLR4.
PLCG2 acts on [catalysis, same complex, shared input] RAC1.
PLCG2 acts on and is acted on by [activation, catalysis, same complex, shared input] LCP2, SYK.
PLCG2 acts on and is acted on by [catalysis, same complex, shared input] BLNK, BTK, CD247, CD3G, CD79A, CD79B, FCGR3A, GRAP2, GRB2, IGHD, IGHG1, IGHG2, IGHG3, IGHG4, IGHM, IGHV, IGHV1-2, IGHV1-46, IGHV1-69, IGHV2-5, IGHV2-70, IGHV3-11, IGHV3-13, IGHV3-23, IGHV3-30, IGHV3-33, IGHV3-48, IGHV3-53, IGHV3-7, IGHV3-9, IGHV4-34, IGHV4-39, IGHV4-59, IGHV7-81, IGKC, IGKV1-12, IGKV1-16, IGKV1-17, IGKV1-33, IGKV1-39, IGKV1-5, IGKV1D-12, IGKV1D-16, IGKV2-29, IGKV2-30, IGKV2D-28, IGKV2D-30, IGKV2D-40, IGKV3-11, IGKV3-15, IGKV3-20, IGKV3D-20, IGKV4-1, IGKV5-2, IGLC1, IGLC2, IGLC3, IGLC6, IGLC7, IGLV, IGLV1-40, IGLV1-44, IGLV1-47, IGLV1-51, IGLV2-11, IGLV2-14, IGLV2-23, IGLV2-8, IGLV3-1, IGLV3-19, IGLV3-21, IGLV3-25, IGLV3-27, IGLV6-57, IGLV7-43, ITK, LAT, NCK1, SH3KBP1, SHC1, SOS1, TEC, V1-11, V1-13, V1-16, V1-20, V1-3, V1-5, V1-7, V1-9, V2-11, V2-15, V2-17, V2-19, V2-8, V3-2, V3-3, V3-4, V4-1, V4-2, V4-6, V5-1, V5-4, V5-6, VAV1, VAV2, VAV3.
PLCG2 acts on and is acted on by [catalysis, shared input] PLCG1.
PLCG2 acts on and is inhibited (-) by [activation, inhibition, same complex, shared input] INPP5D.
PLCG2 is acted on by [activation] CLEC1B, PDPN.
PLCG2 is acted on by [catalysis, same complex, shared input] FCGR1A, FCGR2A, FYN, LCK, LYN.
PLCG2 is acted on by [catalysis] B2M, CLEC7A, GNA15, HLA-E, IGHE, KLRC2, KLRD1, KLRK1, TREM2, TYROBP.
PLCG2 is acted on by [expression control, same complex, shared input] STAT1, STAT3.
PLCG2 is acted on by [expression control] BCL11A, BCL3, BRCA1, CEBPB, CTCF, EGR1, EP300, IRF4, JUND, MEF2A, MEF2C, MYC, NFKB1, PAX5, POU2F2, RAD21, SP1, SPI1, TCF12, TFAP2A, YY1.
PLCG2 is functionally linked, without direction, to [same complex, shared input] BLK, CBL, CD72, CLEC4E, CLEC6A, CSF1, CSF1R, DAPP1, EPO, EPOR, FCER1G, FGR, GAB2, GAB3, HCK, IL34, INPPL1, IRS2, JAK2, PAK1, PAK2, PIK3CA, PIK3CB, PIK3CD, PIK3R1, PTPN11, SOS2, SRC, THOC5, YES1, ZAP70.
PLCG2 is functionally linked, without direction, to [shared input] PTPN6.
PLCG2 is inhibited by (-) [inhibition] IBTK, SH3BP5.